Amide (cpd11636) in ModelSEED biochemistry

formula CH2NOR, charge 0, mass 45.0; SMILES *C(N)=O

Synonyms: Primary-Aliphatic-Amides; a fatty acylamide; a monocarboxylic acid amide; a primary aliphatic amide; a primary amide; an aliphatic amide; primary fatty amides; primary fatty carboxamide

KEGG C00241; MetaCyc Primary-Aliphatic-Amides, Primary-Amides; ChEBI 143129, 65285, 83628

Formed in:
- H2O + H+ + Amidines <=> NH3 + Amide (rxn07059, EC 3.5.3.12, 3.5.3.13)
- H2O + Amidines <=> NH3 + 2 Amide (rxn15589, EC 3.5.3.12, 3.5.3.13)
Consumed in:
- H2O + H+ + Amide <=> NH3 + Carboxylic acid (rxn07056, EC 3.5.1.1, 3.5.1.12)
- Amide <=> H2O + Aliphatic-Nitriles (rxn48255)
- Amide <=> H2O + R-CN (rxn48773)